Possible Homo sapiens genes, matched automatically to the figure's text: RIPK1, NLRP3, NLRC4, MAVS, CGAS, IRF3

Caption: PRR signaling pathways associated with autoinflammatory diseases. Represents three of the main categories: NLR signaling‐mediated inflammasomopathies, NF‐κB signaling‐mediated relopathies, and RIG‐I signaling‐mediated type I interferonopathies. When NLRs recognize their ligands, the inflammasome is formed, which is responsible for the maturation of pro‐inflammatory cytokines, including IL‐1β and IL‐18. Since then, both cytokines are released into the extracellular space and recognized by IL‐1 receptors of other cells, triggering the NF‐kB signaling pathway; The NF‐κB signaling can be activated by diverse stimuli. This activation elicits the production of inflammatory mediators; The recognition of double‐stranded DNA or RNA‐DNA hybrids by cGAS activates the production of cGAMP, which binds to STING and subsequently triggers IKK signaling. On the other hand, the binding of single‐stranded or double‐stranded RNA to RLRs (e.g., RIG‐I) promote its association with MAVS within the mitochondria, leading to IRF3 phosphorylation and the production of IFN‐I. The released IFN‐I can further bind to IFNAR, leading to the upregulation of ISGs. cGAMP, 2′‐3′‐cyclic AMP‐GMP; cGAS, cyclic GMP‐AMP synthase; LUBAC, linear ubiquitin chain assembly complex; NEMO, NF‐κB essential modulator; Ub, ubiquitination
Paper: Supersulfides: A Promising Therapeutic Approach for Autoinflammatory Diseases. Tianli Zhang, et al. Microbiol Immunol. 2025 Feb 16;69(4). PMC11973847, F3
Pathway figure: PRR signaling pathways associated with autoinflammatory diseases
